SynGO synapse annotation of Hnrnpa1
GO-CAM causal activity model. Organism: Mus musculus.
Rationale: The protein co-purifies with post-synaptic densities in a purification scheme starting from juvenile mouse hippocampus, and is identified by mass spectrometry. - The protein is listed in Sup.Table S12 tab "other fractions". 19/09/2018 Pim - Protein mentioned on row 2926 of Suppl.Table.12. Experimental description: "juvenile mouse hippocampus"

Annotated activities:
1. activity of Hnrnpa1 [cell fractionation, mass spectrometry: PMID 25211037]
   occurs in: synapse (part of hippocampal formation) [PMID 25211037]

Gene products: Hnrnpa1